# The TMEM194A (TMEM194A) Family (TC 9.B.368)

Transporter Classification Database family. Class 9: Incompletely Characterized Transport Systems; subclass 9.B: Putative transport proteins. 9 transport systems.

9.B.368.1.1  Nuclear envelop integral membrane protein, TMEM194A, of 444 aas and 7 TMSs, one N-terminal and 6 centrally located in the protein.
Example: TMEM194 of Homo sapiens
Protein: NEMP1 (O14524) - Nuclear envelope integral membrane protein 1 - Homo sapiens (Human) - 5 TMS - Nucleus inner membrane / Multi-pass membrane protein / Nucleoplasmic side

9.B.368.1.2  TMEM194A protein of 495 aas and 7 TMSs in a 1 + 6 TMS arrangement.
Example: TMEM194A of Populus euphratica (Euphrates poplar)
Protein: XP_011031299.1 - PREDICTED: transmembrane protein 194A isoform X2 - Populus euphratica - 7 TMS

9.B.368.1.3  TMEM194A protein of 476 aas and 7 TMSs.
Example: TMEM194A of Arabidopsis thaliana
Protein: OAP17495.1 - hypothetical protein AXX17_AT1G29230 - Arabidopsis thaliana - 5 TMS

9.B.368.1.4  Uncharacterized protein of 471 aas and 6 - 8 TMSs
Example: UP of Echinostoma caproni
Protein: VDP19082.1 - unnamed protein product - Echinostoma caproni - 5 TMS

9.B.368.1.5  Putative protein kinase of 474 aas and 5 - 7 TMSs.
Example: UP of Pythium insidiosum
Protein: GAX93627.1 - protein kinase, putative - Pythium insidiosum - 5 TMS

9.B.368.1.6  Uncharacterized protein of 452 aas and 6 TMSs in an apparent 1 + 5 TMS arrangement.
Example: UP of Drosophila navojoa
Protein: TDG40989.1 - hypothetical protein AWZ03_012589 - Drosophila navojoa - 3 TMS

9.B.368.1.7  Uncharacterized protein of 408 aas and 6 or 7 central TMSs
Example: UP of Chlorella variabilis
Protein: XP_005851772.1 - hypothetical protein CHLNCDRAFT_133177 - Chlorella variabilis - 6 TMS

9.B.368.1.8  Uncharacterized protein of 317 aas and 7 TMSs in a 1 + 6 arrangement.
Example: UP of Blastocystis sp.
Protein: XP_014528649.1 - hypothetical protein JH06_1244 - Blastocystis sp. subtype 4 - 8 TMS

9.B.368.1.9  Uncharacterized protein of 597 aas and 7 putative TMSs in a 1 + 6 arrangement.
Example: UP of Ectocarpus siliculosus
Protein: CBN75028.1 - hypothetical protein Esi_0064_0088 - Ectocarpus siliculosus - 5 TMS